Text mining of the figure suggests these Homo sapiens genes: ULK1, ATG101, ATG13, ATG14, ATG7, ATG3, ATG5, ATG12

Caption: A graphic model for the canonical autophagy pathway and roles of autophagy in cell survival and death. Under stress (e.g., starvation), autophagy is induced. This is followed by the formation of autophagosome, a double-membrane vesicle, which fuses with the lysosome to form autolysosome to degrade cargo(s) by lysosomal enzymes. Autophagy can be at different levels. In the homeostatic “Goldilocks Zone” condition, autophagy promotes cell survival and prevents cell death. When it is deregulated, cell death can be induced via two mechanisms. First, when autophagy is highly downregulated, the accumulation of damaged cellular organelles, such as dysfunctional mitochondria, or other components triggers cell death. Second, when autophagy is highly upregulated, it degrades essential cellular compoents or organelles such as mitochondria leading to autophagy-induced cell death (AuICD).
Paper: Editorial: Autophagy-Mediated Cell Survival and Death in Disease Progression and Treatment. Yongqiang Chen, et al. Front Cell Dev Biol. 2022;10:916347. PMC9289614, F1
Pathway figure: Editorial: Autophagy-Mediated Cell Survival and Death in Disease Progression and Treatment
